Organism: Cereibacter sphaeroides (strain KD131 / KCTC 12085) (Rhodobacter sphaeroides)

Sub-pathway: glycolate from 2-phosphoglycolate
Step 1 of 1: Phosphoglycolate phosphatase, gene cbbZ (RSKD131_2677), UniProt B9KQ02, EC 3.1.3.18
  2-phosphoglycolate + H2O = glycolate + phosphate [RHEA:14369]
  Cofactors: Mg(2+)
  Evidence for the pathway: by sequence model

Pathway: glycolate biosynthesis (organic acid metabolism) in Cereibacter sphaeroides (strain KD131 / KCTC 12085) (Rhodobacter sphaeroides).
